Organism: Escherichia coli K-12
Assembly: Heterotetramer

Components:
- glyQ (Glycine--tRNA ligase alpha subunit, UniProt P00960), 2 copies
- glyS (Glycine--tRNA ligase beta subunit, UniProt P00961), 2 copies

EC: 6.1.1.14
Rhea reactions: RHEA:16013
Evidence: biological system reconstruction evidence based on inference from background scientific knowledge used in manual assertion (ECO:0005547)
References: PMID 8839980, PMID 6992865

Complex: Glycyl-tRNA synthetase complex
Complex Portal accession: CPX-5201
Also called: glyQ/S complex; glyRS complex; Glycine-tRNA ligase complex; glycyl transfer ribonucleic acid synthetase

Catalyses the esterificaion of glycine to its cognate tRNA with the concomitant hydrolysis of ATP. The activated amino acid is transferred to the 3-OH group of a glycine-accepting tRNA. Also synthesises dinuceloside polyphosphates, which may play a role in the regulation of cell functions, for example by serving as RNA caps, thus influencing RNA turnover.

Properties: Belongs to the class II family of tRNA synthetases.

Gene Ontology: tRNA binding (GO:0000049); glycyl-tRNA aminoacylation (GO:0006426); glycine-tRNA ligase activity (GO:0004820); ATP binding (GO:0005524); glycine-tRNA ligase complex (GO:0009345)